Pathway: abscisic acid degradation
Organism: Arabidopsis thaliana (Mouse-ear cress)

Class: Plant hormone degradation

Member: Abscisic acid 8'-hydroxylase 1, gene CYP707A1 (At4g19230), UniProt Q949P1, EC 1.14.14.137
  2-cis-(+)-abscisate + reduced [NADPH--hemoprotein reductase] + O2 = (+)-8'-hydroxyabscisate + oxidized [NADPH--hemoprotein reductase] + H2O + H(+) [RHEA:12897] PMID:15064374
  Cofactors: heme
  Location: Membrane; Single-pass membrane protein
Member: Abscisic acid 8'-hydroxylase 2, gene CYP707A2 (At2g29090), UniProt O81077, EC 1.14.14.137
  2-cis-(+)-abscisate + reduced [NADPH--hemoprotein reductase] + O2 = (+)-8'-hydroxyabscisate + oxidized [NADPH--hemoprotein reductase] + H2O + H(+) [RHEA:12897]
  Cofactors: heme
  Location: Membrane; Single-pass membrane protein
Member: Abscisic acid 8'-hydroxylase 3, gene CYP707A3 (At5g45340), UniProt Q9FH76, EC 1.14.14.137
  2-cis-(+)-abscisate + reduced [NADPH--hemoprotein reductase] + O2 = (+)-8'-hydroxyabscisate + oxidized [NADPH--hemoprotein reductase] + H2O + H(+) [RHEA:12897]
  Cofactors: heme
  Regulation: Inhibited by tetcyclcis, but not by metyrapone.
  Location: Membrane; Single-pass membrane protein
Member: Abscisic acid 8'-hydroxylase 4, gene CYP707A4 (At3g19270), UniProt Q9LJK2, EC 1.14.14.137
  2-cis-(+)-abscisate + reduced [NADPH--hemoprotein reductase] + O2 = (+)-8'-hydroxyabscisate + oxidized [NADPH--hemoprotein reductase] + H2O + H(+) [RHEA:12897]
  Cofactors: heme
  Location: Membrane; Single-pass membrane protein
  Function: Involved in the oxidative degradation of abscisic acid, but not in the isomerization of the produced 8'-hydroxyabscisic acid (8'-OH-ABA) to (-)-phaseic acid (PA).
